Diseases of the urea cycle

Organism: Homo sapiens
Source: Reactome R-HSA-9955698

The urea cycle, also known as the ornithine cycle, is a critical metabolic pathway in the liver that converts toxic ammonia into urea for excretion via the kidneys. This cycle involves a series of enzymatic reactions: Carbamoyl Phosphate Synthetase 1 (CPS1) catalyzes the synthesis of carbamoyl phosphate from ammonia and bicarbonate, requiring activation by N-acetylglutamate (NAG) which is synthesized by N-acetylglutamate synthetase (NAGS). Ornithine Transcarbamylase (OTC) transfers the carbamoyl group to ornithine, forming citrulline. Argininosuccinate Synthetase (ASS1) condenses citrulline with aspartate to form argininosuccinate. Argininosuccinate Lyase (ASL) cleaves argininosuccinate into arginine and fumarate. Arginase (ARG1) hydrolyzes arginine to produce urea and regenerate ornithine (reviewed in Waisbren et al, 2019; Matsumoto et al, 2019).
Defects in any of these enzymes or associated transporters can lead to urea cycle disorders (UCDs), resulting in hyperammonemia and neurological impairment (reviewed in Waisbren et al, 2019; Matsumoto et al, 2019).
CPS1 deficiency is the most severe UCD, presenting in neonates with lethargy, poor feeding, and seizures due to impaired ammonia detoxification. The clinical presentation of NAGS deficiency is virtually the same as CPS1 deficiency, reflecting the dependence of CPS1 activity on its allosteric activator NAG (reviewed in Waisbren et al, 2019; Matsumoto et al, 2019; Martinez et al, 2010; Caldovic et al, 2010).
The most common UCD is OTC deficiency, an X-linked disorder leading to hyperammonemia and neurological symptoms; males are typically more severely affected.
ASS1 deficiency, also known as Citrullinemia Type I is characterized by elevated citrulline and ammonia levels, presenting with lethargy, vomiting, and seizures in infancy. ASL deficiency, also known as Argininosuccinic Aciduria, presents with elevated argininosuccinate and ammonia levels, leading to neurological symptoms and potential liver involvement. ARG1 deficiency causes elevated arginine levels, leading to progressive spasticity and developmental delay. SLC25A15 deficiency, also known as hyperornithinemia-hyperammonemia-homocitrullinuria or HHH Syndrome), arises due to mutations in the transporter that mediates the exchange of cytosolic ornithine for citrulline from the mitochondrial matrix and is also associated with hyperammonemia and neurological symptoms (reviewed in reviewed in Waisbren et al, 2019; Matsumoto et al, 2019).
References, PMID: 20800523, 31268178, 31110235, 20303810

Part of: Diseases of metabolism
Sub-pathways:
- ASL variants cause argininosuccinate aciduria
- ARG1 variants cause hyperargininemia
- SLC25A15 variants cause hyperornithinemia-hyperammonemia-homocitrullinemia syndrome
- CPS1 variants cause CPS1 deficiency
- ASS1 variants cause citrullinemia
- NAGS variants cause NAGS deficiency
- OTC variants cause OTC deficiency

Members (sub-pathways included) (8): ARG1, ASL, ASS1, CPS1, NAGS, NMRAL1, OTC, SLC25A15